butyl formate (cpd31600) in ModelSEED biochemistry

formula C5H10O2, charge 0, mass 102.133; SMILES CCCCOC=O; InChIKey NMJJFJNHVMGPGM-UHFFFAOYSA-N

Synonyms: FEMA 2916; FEMA No. 2196; butyl methanoate; formic acid butyl ester; formic acid, butyl ester; n-butyl formate; n-butyl methanoate

MetaCyc CPD-18956; ChEBI 88514

Formed in:
- O2 + 2 H+ + Butachlor + 2 Reduced-ferredoxins <=> H2O + 2 Oxidized-ferredoxins + butyl formate + 2-chloro-N-(2,6-diethylphenyl)acetamide (rxn43996, EC 1.14.15.23)
- O2 + 2 H+ + Butachlor + 2 reduced [2Fe-2S]-[ferredoxin] <=> H2O + butyl formate + 2-chloro-N-(2,6-diethylphenyl)acetamide + 2 oxidized [2Fe-2S]-[ferredoxin] (rxn53280)